# Muscarinic acetylcholine receptor M3 (CHRM3, UniProt P20309)

Organism: Homo sapiens

## Reactions it takes part in
[Gαq:Guanosine diphosphate:Gβγ:Muscarinic acetylcholine receptor M3] => Gβγ + [Guanosine triphosphate:Gαq] + Muscarinic acetylcholine receptor M3

## Regulation
Acetylcholine  activates (+) Muscarinic acetylcholine receptor M3
Acetylcholine  activates (+) [Muscarinic acetylcholine receptor M3:PLC-beta]
Acetylcholine  activates (+) [Gαq:Guanosine diphosphate:Gβγ:Muscarinic acetylcholine receptor M3]

## Function
The muscarinic acetylcholine receptor mediates various cellular responses, including inhibition of adenylate cyclase, breakdown of phosphoinositides and modulation of potassium channels through the action of G proteins. Primary transducing effect is Pi turnover